Causal activity model. Organism: Schizosaccharomyces pombe.

1. histone H3K14 acetyltransferase activity, enabled by gcn5 [PMID 26401015]
   occurs in: chromatin [PMID 26401015]
   part of: transcription initiation-coupled chromatin remodeling [PMID 26401015]

Gene products: gcn5

Model: SAGA H3K14ac writer